MNXR175792: RXN-10656.c

Reaction: a (3R,7Z)-3-hydroxytetradec-7-enoyl-[acp] = Trans-D3-cis-D7-tetradecenoyl-ACPs + H2O
Not balanced or not checked.
Compounds:
- a (3R,7Z)-3-hydroxytetradec-7-enoyl-[acp] (MNXM10017; metacycM:3-hydroxy-cis-D7-tetraecenoyl-ACPs), C28H49N3O10PS*2, charge -1, SMILES [*]N[C@@H](COP(=O)([O-])OCC(C)(C)[C@@H](O)C(=O)NCCC(=O)NCCSC(=O)C[C@H](O)CCC/C=C\CCCCCC)C([*])=O
- Trans-D3-cis-D7-tetradecenoyl-ACPs (MNXM13133; seedM:cpd28276)
- H2O (WATER; mnx:WATER), H2O, charge 0, SMILES [H]O[H]
EC numbers: 4.2.1.59 (3-hydroxyacyl-[acyl-carrier-protein] dehydratase)

The same reaction in each source database:
- ModelSEED rxn21010 (RXN-10656.c): 3-hydroxy-cis-D7-tetraecenoyl-ACPs = H2O + Trans-D3-cis-D7-tetradecenoyl-ACPs
